# ARHGDIA
Organism: Homo sapiens

Complexes listed under this subunit:
NGFR, ARHGDIA [PDB; PDB:8x8t, PDB:2n80]
ARHGDIA x2 [PDB; PDB:1rho, PDB:2jht, PDB:2jhw, PDB:1ft3, PDB:2jhv, PDB:2jhx, PDB:1qvy, PDB:2jhu]